Organism: Cytophaga hutchinsonii (strain ATCC 33406 / DSM 1761 / CIP 103989 / NBRC 15051 / NCIMB 9469 / D465)

Member: tRNA-cytidine(32) 2-sulfurtransferase, gene ttcA (CHU_1835), UniProt Q11U13, EC 2.8.1.-
  cytidine(32) in tRNA + S-sulfanyl-L-cysteinyl-[cysteine desulfurase] + AH2 + ATP => 2-thiocytidine(32) in tRNA + L-cysteinyl-[cysteine desulfurase] + A + AMP + diphosphate + H(+) [RHEA:57048]
  Cofactors: Mg(2+), [4Fe-4S] cluster
  Location: Cytoplasm
  Function: Catalyzes the ATP-dependent 2-thiolation of cytidine in position 32 of tRNA, to form 2-thiocytidine (s(2)C32). The sulfur atoms are provided by the cysteine/cysteine desulfurase (IscS) system.
  Evidence for the pathway: by sequence model

Pathway: tRNA modification in Cytophaga hutchinsonii (strain ATCC 33406 / DSM 1761 / CIP 103989 / NBRC 15051 / NCIMB 9469 / D465).
